Ligand: GW409544
Type: synthetic organic

Targets:
Peroxisome proliferator-activated receptor-α [PPARA] (agonist; pIC50 8.7; human; PMID 15293980, 11698662)
Peroxisome proliferator-activated receptor-γ [PPARG] (agonist, full agonist, non-selective; pEC50 9.6; human; PMID 15293980, 11698662)